Anthocyanin biosynthesis in Manihot esculenta (Cassava) (Jatropha manihot)

Class: Pigment biosynthesis

Member: Anthocyanidin 3-O-glucosyltransferase 1, gene GT1, UniProt Q40284, EC 2.4.1.115
  an anthocyanidin + UDP-alpha-D-glucose + H(+) = an anthocyanidin 3-O-beta-D-glucoside + UDP [RHEA:20093]
  Function: In the presence of other necessary color factors, this glycosylation reaction allows the accumulation of anthocyanin pigments.
Member: Anthocyanidin 3-O-glucosyltransferase 2, gene GT2, UniProt Q40285, EC 2.4.1.115
  an anthocyanidin + UDP-alpha-D-glucose + H(+) = an anthocyanidin 3-O-beta-D-glucoside + UDP [RHEA:20093]
  Function: In the presence of other necessary color factors, this glycosylation reaction allows the accumulation of anthocyanin pigments.
Member: Anthocyanidin 3-O-glucosyltransferase 4, gene GT4, UniProt Q40286, EC 2.4.1.115
  an anthocyanidin + UDP-alpha-D-glucose + H(+) = an anthocyanidin 3-O-beta-D-glucoside + UDP [RHEA:20093]
Member: Anthocyanidin 3-O-glucosyltransferase 5, gene GT5, UniProt Q40287, EC 2.4.1.115
  an anthocyanidin + UDP-alpha-D-glucose + H(+) = an anthocyanidin 3-O-beta-D-glucoside + UDP [RHEA:20093]
Member: Anthocyanidin 3-O-glucosyltransferase 6, gene GT6, UniProt Q40288, EC 2.4.1.115
  an anthocyanidin + UDP-alpha-D-glucose + H(+) = an anthocyanidin 3-O-beta-D-glucoside + UDP [RHEA:20093]
  Function: In the presence of other necessary color factors, this glycosylation reaction allows the accumulation of anthocyanin pigments (By similarity). May be involved in glycosylation of unstable cyanohydrins to produce stable cyanoglucosides.
Member: Anthocyanidin 3-O-glucosyltransferase 7, gene GT7, UniProt Q40289, EC 2.4.1.115
  an anthocyanidin + UDP-alpha-D-glucose + H(+) = an anthocyanidin 3-O-beta-D-glucoside + UDP [RHEA:20093]
